Autodegradation of the E3 ubiquitin ligase COP1

Organism: Homo sapiens
Source: Reactome R-HSA-349425

Parent pathway: Stabilization of p53

COP1 is one of several E3 ubiquitin ligases responsible for the tight regulation of p53 abundance. Following DNA damage, COP1 dissociates from p53 and is inactivated by autodegradation via a pathway involving ATM phosphorylation of COP1 on Ser(387), autoubiquitination and proteasome mediated degradation. Destruction of COP1 results in abrogation of the ubiquitination and degradation of p53 (Dornan et al., 2006).
Evidence (PubMed): 16931761

Steps in order:

Step 1. Phosphorylation of COP1 at Ser-387 by ATM
ATM phosphorylates COP1 on Ser387 in response to DNA damage (Dornan et al., 2006).
Inputs: COP1 + ATP
Outputs: ADP + phospho-COP1(Ser 387)
Takes place in: nucleoplasm
Catalysed by: p-S1981,Ac-K3016-ATM, protein serine/threonine kinase activity (EC 2.7.11.-)
Where:
  phospho-COP1(Ser 387): with O-phospho-L-serine at 387
  p-S1981,Ac-K3016-ATM: with O-phospho-L-serine at 1981, N6-acetyl-L-lysine at 3016
Evidence (PubMed): 16931761
Follows, from another pathway: MRN activates ATM (in Sensing of DNA Double Strand Breaks)
Next: step 2, step 3

Step 2. Dissociation of the COP1-p53 complex
ATM-dependent phosphorylation of COP1 on Ser(387) results in disruption of the COP1-p53 complex (Dornan et al., 2006)
Inputs: p-S387-RFWD2:p-S15-TP53
Outputs: phospho-COP1(Ser 387) + p-S15-TP53 Tetramer
Takes place in: nucleoplasm
Where:
  p-S387-RFWD2:p-S15-TP53 = complex of phospho-COP1(Ser 387), p-S15-TP53 Tetramer
  p-S15-TP53 Tetramer = complex of 4 p-S15-TP53
  p-S15-TP53: with O-phospho-L-serine at 15
Evidence (PubMed): 16931761
Next: step 3
Leads on, in another pathway, to: CHEK1 phosphorylates TP53 (in G2/M DNA damage checkpoint); CHEK2 phosphorylates TP53 (in Stabilization of p53)

Step 3. Translocation of COP1 from the nucleus to the cytoplasm
Ionizing radiation results in an ATM-dependent movement of COP1 from the nucleus to the cytoplasm (Dornan et al., 2006).
Inputs: phospho-COP1(Ser 387) [nucleoplasm]
Outputs: phosho-COP1(ser-387) [cytosol]
Where:
  phosho-COP1(ser-387): with O-phospho-L-serine at 387
Evidence (PubMed): 16931761
Next: step 4

Step 4. Autoubiquitination of phospho-COP1(Ser-387 )
ATM phosphorylation promotes autoubiquitination of COP1 in vitro (Dornan et al., 2006). The number of ubiquitin molecules shown in this reaction is set arbitrarily at 4.
Inputs: 4 ubiquitin + phosho-COP1(ser-387)
Outputs: ubiquitinated phospho-COP1(ser-387)
Takes place in: cytosol
Catalysed by: phosho-COP1(ser-387), ubiquitin-protein transferase activity (EC 6.3.2.19)
Where:
  ubiquitin = any of RPS27A(1-76), UBA52(1-76), UBB(1-76), UBB(77-152), UBB(153-228), UBC(1-76), UBC(77-152), UBC(153-228), UBC(229-304), UBC(305-380), UBC(381-456), UBC(457-532), UBC(533-608), UBC(609-684)
  ubiquitinated phospho-COP1(ser-387) = complex of 4 ubiquitin, phosho-COP1(ser-387)
Evidence (PubMed): 16931761
Next: step 5

Step 5. Proteasome mediated degradation of COP1
Autoubiquitinated COP1 is degraded by the proteasome. The number of ubiquitin molecules shown in this reaction is arbitrarily set at 4. (Dornan et al., 2006).
Inputs: ubiquitinated phospho-COP1(ser-387)
Outputs: 4 ubiquitin
Takes place in: cytosol
Catalysed by: 26S proteasome, endopeptidase activity
Where:
  26S proteasome = complex of 20S CP, 19S regulatory particle
  20S CP = complex of 2 20S CP inner ring, 2 20S CP outer ring
  20S CP inner ring = complex of PSMB3, PSMB7, PSMB5, PSMB6, PSMB4, PSMB2, PSMB1
  20S CP outer ring = complex of PSMA6, PSMA3, PSMA7, PSMA1, PSMA5, PSMA2, PSMA4
  19S regulatory particle = complex of 19S RP lid, 19S RP base
  19S RP lid = complex of PSMD8, LP2
  LP2 = complex of 19S RP Lid Module 1, 19S RP LP3
  19S RP Lid Module 1 = complex of PSMD11, RPN8:RPN5:RPN9:RPN11
  RPN8:RPN5:RPN9:RPN11 = complex of PSMD14, PSMD7, PSMD12, PSMD13
  19S RP LP3 = complex of PSMD6, PSMD3, SEM1
  19S RP base = complex of ADRM1, PSMD1, RPT5:RPT4, PSMC2:PSMC1:PSMD2, RPT3:RPT6
  RPT5:RPT4 = complex of PSMC6, PSMC3
  PSMC2:PSMC1:PSMD2 = complex of RPT1:RPT2, PSMD2
  RPT1:RPT2 = complex of PSMC1, PSMC2
  RPT3:RPT6 = complex of PSMC5, PSMC4
Evidence (PubMed): 16931761

Members (39): ADRM1, ATM, COP1, PSMA1, PSMA2, PSMA3, PSMA4, PSMA5, PSMA6, PSMA7, PSMB1, PSMB2, PSMB3, PSMB4, PSMB5, PSMB6, PSMB7, PSMC1, PSMC2, PSMC3, PSMC4, PSMC5, PSMC6, PSMD1, PSMD11, PSMD12, PSMD13, PSMD14, PSMD2, PSMD3, PSMD6, PSMD7, PSMD8, RPS27A, SEM1, TP53, UBA52, UBB, UBC